EC 2.4.1.20: cellobiose phosphorylase

Reaction catalysed:
- D-cellobiose + phosphate = alpha-D-glucose 1-phosphate + D-glucose
Class: Transferases (EC 2.-.-.-) > Glycosyltransferases (EC 2.4.-.-) > Hexosyltransferases (EC 2.4.1.-)
Rhea reactions: D-cellobiose + phosphate = alpha-D-glucose 1-phosphate + D-glucose (RHEA:19493)
Pathways recorded on its proteins:
- Glycan metabolism; cellulose degradation (5)
- Glycan metabolism; beta-D-glucan degradation (1)

Swiss-Prot proteins (5 in 5 organisms):
- Acetivibrio thermocellus (Hungateiclostridium thermocellum) (Clostridium thermocellum): cbp (Q8VP44)
- Cellulomonas uda: cbp (Q7WTR6)
- Thermoclostridium stercorarium (Clostridium stercorarium): cepA (Q59316)
- Thermotoga maritima (strain ATCC 43589 / DSM 3109 / JCM 10099 / NBRC 100826 / MSB8): cepA (Q9X2G3)
- Thermotoga neapolitana (strain ATCC 49049 / DSM 4359 / NBRC 107923 / NS-E): cbpA (B9K7M6)
